Type: synthetic organic

Targets:
1. Liver X receptor-α [NR1H3] (agonist; pKd 7.9; human; PMID 12072387)
2. Liver X receptor-β [NR1H2] (agonist; pKd 8.2; human; PMID 12072387)
3. Peroxisome proliferator-activated receptor-β/δ [PPARD] (agonist, full agonist, selective; pKd 9.0; human; PMID 10037770)
4. Peroxisome proliferator-activated receptor-γ [PPARG] (agonist, full agonist; pKi 7.8; human; PMID 10037770)

Ligand: L-783483